Reactions and enzymes of one metabolic pathway
1. Ethyl-phosphate + H2O = Ethanol + phosphate
   enzyme: alkaline phosphatase (EC 3.1.3.1) [Homo sapiens ALPP, ALPI, ALPG, ALPL; Mus musculus Iap, Alpg, Alpl; Saccharomyces cerevisiae S288C PHO8; Escherichia coli K-12 phoA; Bacillus subtilis subsp. subtilis str. 168 phoB, phoA, phoD]; phosphoglycolate phosphatase (EC 3.1.3.18) [Homo sapiens PGP; Mus musculus Pgp; Saccharomyces cerevisiae S288C PHO13; Escherichia coli K-12 gph; Arabidopsis thaliana PGLP1A, PGLP1B, PGLP2]
   note: natural substrates
   ids: MetaCyc RXN-8748; BRENDA BS36099
2. diethyl phosphate + H2O = ethanol + ethyl phosphate
   enzyme:  (EC 3.1.3); glycerophosphocholine phosphodiesterase (EC 3.1.4.2) [Homo sapiens GDPD5, GPCPD1; Mus musculus Gdpd5, Gpcpd1; Saccharomyces cerevisiae S288C GDE1]
   note: natural substrates
   ids: MetaCyc RXN-8747; BRENDA BS391829
Gene names in square brackets are Swiss-Prot proteins with that EC number.

Pathway: diethylphosphate degradation (MetaCyc pathway; reactions matched in BKMS-react)